Regulated operon: ald
Organism: Bacillus subtilis 168
Source: DBTBS 4.1

Genes
Genes Synonyms Direction Genome position Function COG ID
ald spoVN + 3278325..3279461 COG0686E

Operon evidence: integrational mapping
Reference: Siranosian KJ, et al. (1993)

Promoters

Binding factor Regulation Location Absolute position Binding seq.(cis-element) Experimental evidence
SigA Promoter -50:+18 3278250..3278317 TTTCTTAATCAAACAAAGAATTTTCCAAAATATCAAGCTACACTAAAAATATCACATATACAGGAGGA Siranosian KJ, et al. (1993): PE

Terminator

Terminator sequence Absolute position Position from stop codon Free energy [kcal/mol] Downstream of
ATAAGCTTGCAGAAAGATTTCTGCAGGCTTTTTTATTTTTTAAA
    >>>>>>>>>>    <<<<<<<<<<
3279472..3279495
11..34
-14.02
ald
